Equation: 3-methylquinoline + A + H2O = 3-methylquinolin-2(1H)-one + AH2
Left side:
- 3-methylquinoline: CHEBI:20140; formula C10H9N, charge 0; SMILES Cc1cnc2ccccc2c1
- A [hydrogen acceptor]: CHEBI:13193; formula R, charge 0; SMILES *
- H2O [water]: CHEBI:15377; formula H2O, charge 0; SMILES O
Right side:
- 3-methylquinolin-2(1H)-one: CHEBI:20114; formula C10H9NO, charge 0; SMILES Cc1cc2ccccc2[nH]c1=O
- AH2 [hydrogen donor]: CHEBI:17499; formula H2R, charge 0; SMILES [H]*[H]
Reaction SMILES (left to right): CC1=C/C2=C(C=CC=C2)/N=C\1.*.[H]O[H]>>C/C1=C/C2=C(C=CC=C2)NC1=O.[H]*[H]
Status: approved, chemically balanced.

Literature: PMID:2090161

Enzyme classification: EC 1.3.99.17, quinoline 2-oxidoreductase
Cross-references: MetaCyc RXN-641
Rhea entry RHEA:25928.
